CWC22 (CWC22 spliceosome-associated protein homolog (S. cerevisiae))
Signalling relations curated in SPIKE. Organism: Homo sapiens.

Interacts with: EXOSC8 (Y2H) [PMID 15231747]